# Autosomal Recessive Hereditary Spastic Paraplegia
Organism: Homo sapiens
Source: DisGeNet, disease

Members (4):
1. CYP7B1, PNPLA6, PQBP1, TECPR2